AMP biosynthesis via salvage pathway in Pelobacter propionicus (strain DSM 2379 / NBRC 103807 / OttBd1)

Class: Purine metabolism

Sub-pathway: AMP from ADP
Step 1 of 1: Adenylate kinase, gene adk (Ppro_0701), UniProt A1ALW2, EC 2.7.4.3
  AMP + ATP = 2 ADP [RHEA:12973]
  Location: Cytoplasm
  Evidence for the pathway: by sequence model

Sub-pathway: AMP from adenine
Step 1 of 1: Adenine phosphoribosyltransferase, gene apt (Ppro_2740), UniProt A1ASM0, EC 2.4.2.7
  AMP + diphosphate = 5-phospho-alpha-D-ribose 1-diphosphate + adenine [RHEA:16609]
  Location: Cytoplasm
  Evidence for the pathway: by sequence model
